MIR502 (Homo sapiens): relations recorded in Comparative Toxicogenomics Database

MIR502 is affected by 17beta-estradiol [PMID 22950660]; benzo[a]pyrene [PMID 27901495]; hydrogen peroxide [PMID 26339600]; progesterone [PMID 22950660].